Automatic matches of the figure's words to Homo sapiens gene names (unchecked): AIP, AHR, SRC, ARNT, AHRR, NR3C1, TGFA, RUNX2, DES
Automatic matches of the figure's words to Mus musculus gene names (unchecked): Aip, Ahr, Src, Arnt, Dre, Ahrr, Nr3c1, Tgfa, Runx2, Des

Caption: Simplified aryl hydrocarbon receptor (AHR) signaling pathway. Representative members of ligand classes are presented in the top panels, while the AHR transcriptional activation pathway is illustrated below. The pathway’s modulation of gene expression and protein abundance associated with orofacial clefts is shown in the white box. ARNT, aryl hydrocarbon receptor nuclear translocator. AHRR, aryl hydrocarbon receptor repressor. AIP, aryl hydrocarbon receptor interacting protein. DRE, dioxin response element. PAH, polycyclic aromatic hydrocarbon. PCB, polychlorinated biphenyl. PCDF, polychlorinated dibenzofuran.
Paper: Environmental mechanisms of orofacial clefts. Michael A. Garland, et al. Birth Defects Res. ;112(19):1660-1698. PMC7902093, F2
Pathway figure: Environmental mechanisms of orofacial clefts
